MNXR167126: reaction in the MetaNetX namespace

Reaction: 1-hexadecanoyl-2-(9Z,12Z-octadecadienoyl)-sn-glycero-3-phosphoethanolamine (MNXM32503) + CoA (MNXM727276) = 1-hexadecanoyl-sn-glycero-3-phosphoethanolamine (MNXM32511) + (9Z,12Z)-octadecadienoyl-CoA (MNXM735506)
Mass and charge balanced.
Compounds:
- 1-hexadecanoyl-2-(9Z,12Z-octadecadienoyl)-sn-glycero-3-phosphoethanolamine (MNXM32503; chebi:73008), C39H74NO8P, charge 0, SMILES CCCCC/C=C\C/C=C\CCCCCCCC(=O)O[C@H](COC(=O)CCCCCCCCCCCCCCC)COP(=O)([O-])OCC[NH3+]
- CoA (MNXM727276; chebi:57287), C21H32N7O16P3S, charge -4, SMILES CC(C)(COP(=O)([O-])OP(=O)([O-])OC[C@H]1O[C@@H](N2C=NC3=C2N=CN=C3N)[C@H](O)[C@@H]1OP(=O)([O-])[O-])[C@@H](O)C(=O)NCCC(=O)NCCS
- 1-hexadecanoyl-sn-glycero-3-phosphoethanolamine (MNXM32511; chebi:73004), C21H44NO7P, charge 0, SMILES CCCCCCCCCCCCCCCC(=O)OC[C@@H](O)COP(=O)([O-])OCC[NH3+]
- (9Z,12Z)-octadecadienoyl-CoA (MNXM735506; chebi:57383), C39H62N7O17P3S, charge -4, SMILES CCCCC/C=C\C/C=C\CCCCCCCC(=O)SCCNC(=O)CCNC(=O)[C@H](O)C(C)(C)COP(=O)([O-])OP(=O)([O-])OC[C@H]1O[C@@H](N2C=NC3=C2N=CN=C3N)[C@H](O)[C@@H]1OP(=O)([O-])[O-]

The same reaction in each source database:
- Rhea 36019: 1-hexadecanoyl-sn-glycero-3-phosphoethanolamine + (9Z,12Z)-octadecadienoyl-CoA = 1-hexadecanoyl-2-(9Z,12Z-octadecadienoyl)-sn-glycero-3-phosphoethanolamine + CoA
